ocrl (ZFIN:ZDB-GENE-061110-61)
GO-CAM causal activity model. Organism: Danio rerio.

Annotated activities:
- ocrl acts causally upstream of or within brain development [mutant phenotype: PMID 22210625]
- ocrl acts causally upstream of or within pigmentation [mutant phenotype: PMID 22228094]
- ocrl acts causally upstream of or within chordate embryonic development [mutant phenotype: PMID 22680056]
- ocrl acts causally upstream of or within cilium organization [mutant phenotype: PMID 22680056]
- ocrl acts causally upstream of or within cilium assembly [mutant phenotype: PMID 22543976]
- ocrl acts causally upstream of or within cilium movement [mutant phenotype: PMID 22228094]
- ocrl acts causally upstream of or within melanosome transport [mutant phenotype: PMID 23805271]
- ocrl acts causally upstream of or within response to epinephrine [mutant phenotype: PMID 23805271]
- ocrl acts causally upstream of or within neural crest cell migration [mutant phenotype: PMID 22228094]
- ocrl acts causally upstream of or within neuromast development [mutant phenotype: PMID 22228094]
- ocrl acts causally upstream of or within endocytosis [mutant phenotype: PMID 25838181]
- ocrl acts causally upstream of or within renal filtration [mutant phenotype: PMID 22680056]
- ocrl acts causally upstream of or within embryonic cranial skeleton morphogenesis [mutant phenotype: PMID 22228094]
- ocrl acts causally upstream of or within phosphatidylinositol dephosphorylation [mutant phenotype: PMID 22210625]
- ocrl has phosphatidylinositol-4,5-bisphosphate 5-phosphatase activity [mutant phenotype: PMID 22210625]